Edar (MGI:MGI:1343498)
Organism: Mus musculus
Type: Gene Ontology causal activity model

Annotated activities:
- Edar acts causally upstream of or within positive regulation of gene expression [PMID 18508042]
- Edar acts causally upstream of or within positive regulation of non-canonical NF-kappaB signal transduction [PMID 12629675]
- Edar acts causally upstream of or within hair follicle development (results in development of hair) [PMID 544312]
- Edar acts causally upstream of or within salivary gland cavitation [PMID 12629675]
- Edar acts causally upstream of or within odontogenesis of dentin-containing tooth [PMID 544312]
- Edar acts causally upstream of or within hair follicle development (results in development of coat hair follicle) [PMID 544312]
- Edar acts causally upstream of or within pigmentation (occurs in hair) [PMID 544312]
Other statements:
- Edar (located in apical part of cell (part of submandibular gland epithelium; part of epithelial cell)) [PMID 12629675]
- Edar (located in plasma membrane (part of epithelial cell; part of submandibular gland epithelium)) [PMID 12629675]